1-Sarcosine-8-Isoleucine Angiotensin II
Rattus norvegicus, Comparative Toxicogenomics Database, MeSH D015059

1-Sarcosine-8-Isoleucine Angiotensin II results in decreased activity of protein modified form:
- Agt (PMID 9176287)

Effects on cell and tissue processes:
- 1-Sarcosine-8-Isoleucine Angiotensin II inhibits the reaction [Angiotensin-Converting Enzyme Inhibitors inhibits the reaction [Pentobarbital results in decreased glomerular filtration]], in Kidney Glomerulus (PMID 3512818)
- 1-Sarcosine-8-Isoleucine Angiotensin II inhibits the reaction [Pentobarbital results in decreased regulation of blood pressure], in Arteries (PMID 3512818)
